# N-Methylindolo[3,2-b]-5alpha-cholest-2-ene
KEGG compound C15294
Also called: 1'-Methyl-1'H-5alpha-cholest-2-eno[3,2-b]indole

## Properties
Formula: C34H51N
Exact mass: 473.4022
Mol weight: 473.7754

## Cross-references
PubChem: 17396291
ChEBI: 79796
NIKKAJI: J122.929J
